MNXR165151: lipid IVA palmitoyltransferase

Reaction: lipid A-core oligosaccharide (E. coli K-12 core type) + a 1-palmitoyl-2-acyl-phosphatidylglycerol = 2-acyl-sn-glycero-3-phospho-(1'-sn-glycerol) + a hepta-acylated core oligosaccharide lipid A (E. coli K-12 type)
Not balanced or not checked.
Compounds:
- lipid A-core oligosaccharide (E. coli K-12 core type) (MNXM1372373; metacycM:CPD-21359), C162H282N2O89P4, charge -10, SMILES CCCCCCCCCCCCCC(=O)O[C@H](CCCCCCCCCCC)CC(=O)O[C@@H]1[C@@H](NC(=O)C[C@@H](CCCCCCCCCCC)OC(=O)CCCCCCCCCCC)[C@H](OC[C@H]2O[C@H](OP(=O)([O-])[O-])[C@H](NC(=O)C[C@H](O)CCCCCCCCCCC)[C@@H](OC(=O)C[C@H](O)CCCCCCCCCCC)[C@@H]2O)O[C@H](CO[C@]2(C(=O)[O-])C[C@@H](O[C@]3(C(=O)[O-])C[C@@H](O)[C@@H](O)[C@@H]([C@H](O)CO)O3)[C@@H](O[C@H]3O[C@H]([C@@H](O)CO)[C@@H](OP(=O)([O-])[O-])[C@H](O[C@H]4O[C@H]([C@H](O)CO[C@H]5O[C@H]([C@@H](O)CO)[C@@H](O)[C@H](O)[C@@H]5O)[C@@H](OP(=O)([O-])[O-])[C@H](O[C@H]5O[C@H](CO[C@H]6O[C@H](CO)[C@H](O)[C@H](O)[C@H]6O)[C@@H](O)[C@H](O[C@H]6O[C@H](CO)[C@@H](O)[C@H](O)[C@H]6O[C@H]6O[C@H](CO[C@H]7O[C@H]([C@@H](O)CO)[C@@H](O)[C@H](O)[C@@H]7O)[C@@H](O)[C@H](O)[C@H]6O)[C@H]5O)[C@@H]4O)[C@@H]3O)[C@@H]([C@H](O)CO)O2)[C@H]1OP(=O)([O-])[O-]
- a 1-palmitoyl-2-acyl-phosphatidylglycerol (MNXM744081; metacycM:a-1-palmitoyl-2-acyl-phosphatidylglycero), C23H43O10P*, charge -1, SMILES [*]C(=O)O[C@H](COC(=O)CCCCCCCCCCCCCCC)COP(=O)([O-])OC[C@@H](O)CO
- 2-acyl-sn-glycero-3-phospho-(1'-sn-glycerol) (MNXM150473; chebi:76528), C7H13O9P*, charge -1, SMILES [*]C(=O)O[C@H](CO)COP(=O)([O-])OC[C@@H](O)CO
- a hepta-acylated core oligosaccharide lipid A (E. coli K-12 type) (MNXM819641; metacycM:a-hepta-acylated-core-oligosaccharide-li), C178H312N2O90P4, charge -10, SMILES CCCCCCCCCCCCCCCC(=O)O[C@H](CCCCCCCCCCC)CC(=O)N[C@H]1[C@@H](OP(=O)([O-])[O-])O[C@H](CO[C@@H]2O[C@H](CO[C@]3(C(=O)[O-])C[C@@H](O[C@]4(C(=O)[O-])C[C@@H](O)[C@@H](O)[C@@H]([C@H](O)CO)O4)[C@@H](O[C@H]4O[C@H]([C@@H](O)CO)[C@@H](OP(=O)([O-])[O-])[C@H](O[C@H]5O[C@H]([C@H](O)CO[C@H]6O[C@H]([C@@H](O)CO)[C@@H](O)[C@H](O)[C@@H]6O)[C@@H](OP(=O)([O-])[O-])[C@H](O[C@H]6O[C@H](CO[C@H]7O[C@H](CO)[C@H](O)[C@H](O)[C@H]7O)[C@@H](O)[C@H](O[C@H]7O[C@H](CO)[C@@H](O)[C@H](O)[C@H]7O[C@H]7O[C@H](CO[C@H]8O[C@H]([C@@H](O)CO)[C@@H](O)[C@H](O)[C@@H]8O)[C@@H](O)[C@H](O)[C@H]7O)[C@H]6O)[C@@H]5O)[C@@H]4O)[C@@H]([C@H](O)CO)O3)[C@@H](OP(=O)([O-])[O-])[C@H](OC(=O)C[C@@H](CCCCCCCCCCC)OC(=O)CCCCCCCCCCCCC)[C@H]2NC(=O)C[C@@H](CCCCCCCCCCC)OC(=O)CCCCCCCCCCC)[C@@H](O)[C@@H]1OC(=O)C[C@H](O)CCCCCCCCCCC
EC numbers: 2.3.1.251 (lipid IVA palmitoyltransferase)

The same reaction in each source database:
- MetaCyc RXN-20915: a 1-palmitoyl-2-acyl-phosphatidylglycerol + lipid A-core oligosaccharide (E. coli K-12 core type) => a hepta-acylated core oligosaccharide lipid A (E. coli K-12 type) + a 1-lysophosphatidylglycerol
